3-phosphoshikimate 1-carboxyvinyltransferase (gene AROA, UniProt Q5PGG5, HMDBP12909); also called 5-enolpyruvylshikimate-3-phosphate synthase, EPSP synthase, EPSPS

Organism: Salmonella enterica subsp. enterica serovar Paratyphi A str. ATCC 9150
EC: 2.5.1.19
Specific function: Catalyzes the transfer of the enolpyruvyl moiety of phosphoenolpyruvate (PEP) to the 5-hydroxyl of shikimate-3-phosphate (S3P) to produce enolpyruvyl shikimate-3-phosphate and inorganic phosphate.
Domains: EPSP_synthase (PF00275)

Associated metabolites
D-Erythrose; Shikimate-3-phosphate

Pathways
Biosynthesis of amino acids (map01230); Biosynthesis of secondary metabolites (map01110); chorismate biosynthesis; Phenylalanine, tyrosine and tryptophan biosynthesis (map00400)

Gene Ontology
Biological process: cellular amino acid biosynthetic process; aromatic amino acid family biosynthetic process; chorismate biosynthetic process
Cellular component: cytoplasm
Molecular function: 3-phosphoshikimate 1-carboxyvinyltransferase activity

References
PMID 15531882